Minoxidil
Mus musculus, Comparative Toxicogenomics Database, MeSH D008914

Interactions in context:
- SULT1A1 protein results in increased sulfation of Minoxidil (PMID 11181495)

Effects on cell and tissue processes:
- Minoxidil results in decreased cell differentiation, in Hair Follicle, Cells, Cultured (PMID 1444578)
- Minoxidil results in increased cell population proliferation, in Hair Follicle, Cells, Cultured (PMID 1444578)
